BRCA1 (Homo sapiens): relations recorded in Comparative Toxicogenomics Database
Pathway Commons computed the links between genes from records about chemicals. Many just mean that two genes share a chemical or a treatment in the cited papers.

BRCA1 catalyses a step that precedes the step catalysed by IL1B [PMID 22192953].
BRCA1 changes the state of AKT1 [PMID 18997820]; ARNT [PMID 21507987]; ATP5PF [PMID 15949477, 22192953]; BCL2 [PMID 17136320, 22192953]; BID [PMID 19464277, 22192953, 23660334]; CASP3 [PMID 19464277, 22192953, 23660334, 26884717]; CCND1 [PMID 18997820]; ESR1 [PMID 18997820]; H2AX [PMID 11673449, 17304220, 19146767, 21875941]; IL2 [PMID 22192953, 22429591]; MAPK1 [PMID 18997820]; MAPK3 [PMID 18997820]; MMP2 [PMID 11929863, 17561096, 22192953]; NCOA3 [PMID 18997820]; NCOR2 [PMID 18997820]; NFE2L2 [PMID 9887101, 15282312, 15367669, 15572695, 15601839, 16790436 and 8 more]; PARP1 [PMID 22192953, 24100277, 25522274]; PHB2 [PMID 18997820]; PRNP [PMID 19697239, 22192953]; PTK2 [PMID 16124896, 17888894, 19464277, 22192953, 22440610, 22710416 and 2 more]; RB1 [PMID 25522274]; TP53 [PMID 9733514, 9733515, 9843217, 9925639, 10435622, 11546806 and 6 more]; UGT1A1 [PMID 21507987]; UGT1A9 [PMID 21507987].
BRCA1 controls consumption of Lasiocarpine [PMID 21875941]; aflatoxin B1 [PMID 21875941]; ethanol [PMID 22192953].
BRCA1 controls expression of AKR7A2 [PMID 25522274]; ARID3B [PMID 25522274]; ATF3 [PMID 25522274]; ATM; BIRC3 [PMID 25522274]; CCNB1 [PMID 25522274]; CCND1 [PMID 18997820]; CCNF [PMID 25522274]; CCNG2 [PMID 25522274]; CDK2 [PMID 16417649]; CRYAB [PMID 25522274]; CRYGEP [PMID 25522274]; CTH [PMID 25522274]; CYP1A1 [PMID 16567799, 21507987]; CYP1B1 [PMID 16567799]; DAPK2 [PMID 25522274]; DLGAP5 [PMID 25522274]; DUSP5 [PMID 25522274]; EGLN3 [PMID 25522274]; ERN1 [PMID 25522274]; FGF21 [PMID 25522274]; FZD2 [PMID 25522274]; GADD45A [PMID 17189429, 17700520, 25522274]; GDF15 [PMID 25522274]; GSN [PMID 11110848, 20868731].
BRCA1 controls expression of H3C6 [PMID 25522274]; HECW1 [PMID 25522274]; HIKESHI [PMID 25522274]; IL7R [PMID 25522274]; KRTAP21-1 [PMID 25522274]; LGR4 [PMID 25522274]; MIR568 [PMID 25522274]; MYC [PMID 18997820]; NFE2L2 [PMID 21507987]; PAWR [PMID 25522274]; PCYT1A [PMID 25522274]; PGR [PMID 18997820]; RAD52 [PMID 16417649]; RAD54L [PMID 16417649]; RND3 [PMID 25522274]; RPS7P5 [PMID 25522274]; THRA [PMID 25522274]; TNFAIP3 [PMID 25522274]; TNFAIP8L1 [PMID 25522274]; TNFRSF9 [PMID 25522274]; TNKS [PMID 25522274]; TRIB3 [PMID 25522274]; TRIML2 [PMID 25522274]; UGT1A1 [PMID 21507987]; UGT1A9 [PMID 21507987].
BRCA1 controls expression of XRCC2 [PMID 16417649]; XRCC3 [PMID 16417649]; XRCC4 [PMID 16417649]; ZNF613 [PMID 25522274].
BRCA1 controls production of reactive oxygen species [PMID 22192953].
BRCA1 has its expression controlled by AHR [PMID 16489025, 20631324]; BRD4 [PMID 29567272]; CYP3A4 [PMID 33884520]; EGF [PMID 24758408]; ESR1 [PMID 16489025]; ESR2 [PMID 20623183]; GNAQ [PMID 26397223]; MYC [PMID 25933419]; PARP1 [PMID 25533949]; TP53 [PMID 11782367, 17982676, 20803015, 32905825, 36634904].
BRCA1 has its state changed by ABCB1 [PMID 15861398, 22832221]; ABCG2 [PMID 19232821, 22832221]; ADIPOQ [PMID 16417649, 16489025, 19081562, 20631324]; AKR1B1 [PMID 22832221, 37257577]; AKR1C3 [PMID 16417649, 16489025, 19010312, 20036328, 20631324]; ARNT [PMID 16567799]; BMP15 [PMID 16417649, 16489025, 20631324, 22366471]; BMP2 [PMID 16417649, 16489025, 20631324, 23313114]; CGA [PMID 16417649, 16489025, 19501113, 20378682, 20631324, 22451503]; CGB3 [PMID 8263139, 16417649, 16489025, 18191855, 19368227, 20130263 and 4 more]; CGB5 [PMID 8263139, 16417649, 16489025, 18191855, 19368227, 20130263 and 4 more]; CGB8 [PMID 8263139, 16417649, 16489025, 18191855, 19368227, 20130263 and 4 more]; COMT [PMID 15288375, 16417649, 16489025, 20631324]; CXCL8 [PMID 21507987, 28238931]; CYP19A1 [PMID 9435150, 16024248, 16030167, 16054388, 16417649, 16489025 and 6 more]; CYP1A1 [PMID 16417649, 16489025, 20631324, 31374317]; CYP2C19 [PMID 9714305, 16417649, 16489025, 20631324]; ESR1 [PMID 16061840, 16417649, 16489025, 20631324]; ESRRA [PMID 16417649, 16489025, 20351196, 20631324]; FGF8 [PMID 16417649, 16489025, 20631324]; FGF9 [PMID 16417649, 16489025, 20631324, 22798350]; FSHB [PMID 8263139, 16417649, 16489025, 17028438, 18535249, 19081562 and 14 more]; GDF9 [PMID 16417649, 16489025, 20631324, 22366471]; HSD17B1 [PMID 16054388, 16417649, 16489025, 18855374, 20631324]; HSD17B12 [PMID 16166196, 16417649, 16489025, 17280614, 17641292, 20631324].
BRCA1 has its state changed by HSD17B2 [PMID 16054388, 16417649, 16489025, 20631324]; HSD17B4 [PMID 16054388, 16417649, 16489025, 20631324]; HSD17B7 [PMID 16054388, 16417649, 16489025, 20631324]; HSPA1A [PMID 21507987, 31730894]; IGF1 [PMID 16417649, 16489025, 17656051, 19081562, 20631324, 21239528 and 4 more]; IGF2 [PMID 16417649, 16489025, 20631324, 24055520]; LHB [PMID 8263139, 16417649, 16489025, 19394185, 20631324, 23433069]; NAMPT [PMID 16417649, 16489025, 20631324, 23315983]; PRL [PMID 2943108, 12650681, 16417649, 16489025, 20631324]; RAD50 [PMID 10550055, 10866324, 11114888, 16651405, 23548265]; SLC22A4 [PMID 22832221, 37453608]; SLC22A5 [PMID 22832221, 37453608]; SLC29A4 [PMID 22832221, 37453608]; SLC9A1 [PMID 22832221]; SULT1E1 [PMID 16417649, 16489025, 20631324]; TGFB1 [PMID 16417649, 16489025, 18635743, 20631324]; TNF [PMID 16030167, 16417649, 16489025, 20631324].
BRCA1 is affected by (-)-epigallocatechin 3-gallate [PMID 22079256, 25839702]; (S)-naringenin [PMID 36235125]; 1,1,1-Trichloro-2-(o-chlorophenyl)-2-(p-chlorophenyl)ethane [PMID 20206645]; 1-nitropyrene [PMID 21540303]; 17beta-estradiol [PMID 12473173, 16061635, 16417649, 16489025, 17266178, 20206645 and 8 more]; 17beta-hydroxy-17-methylestra-4,9,11-trien-3-one [PMID 17010196]; 2,2',4,4',5,5'-hexachlorobiphenyl [PMID 12473173]; 2,3,7,8-tetrachlorodibenzodioxine [PMID 12473173, 16489025, 16567799, 18259752, 20631324, 22197621 and 5 more]; 2-(2-amino-3-methoxyphenyl)chromen-4-one [PMID 20206645]; 2-methylcholine [PMID 21179406]; 2-naphthylamine [PMID 18247414]; 3-methylcholanthrene [PMID 18259752]; 4,4'-sulfonyldiphenol [PMID 31601247]; 5-aza-2'-deoxycytidine [PMID 17991895]; 5-fluorouracil [PMID 15607317, 16101138, 16557594, 17982676]; Aflatoxin G1 [PMID 23907605]; Arsenic [PMID 25304211]; Arsenic Trioxide [PMID 20458559]; CGP 52608 [PMID 28238834]; Copper [PMID 30911355]; DDE [PMID 20206645]; Dasatinib [PMID 20579391]; Decamethylcyclopentasiloxane [PMID 27601420]; Enterolactone [PMID 19167446]; FR900359 [PMID 37730182].
BRCA1 is affected by Glyphosate [PMID 31295307]; Gold [PMID 28433809, 36057382]; KU-55933 [PMID 22832221, 29705383]; Lasiocarpine [PMID 32234424]; N(alpha)-methyl-L-tryptophan [PMID 31054353]; N-methyl-N'-nitro-N-nitrosoguanidine [PMID 12634122]; Nicotine [PMID 18247414, 23907605]; PCB138 [PMID 12473173]; Resveratrol [PMID 15149879, 19167446, 19559722, 20631324, 22197621, 23557933 and 2 more]; acetylsalicylic acid [PMID 20457246, 20514442]; acrolein [PMID 32699268]; all-trans-retinoic acid [PMID 15498508, 16054129, 17198874, 33167477]; alpha-naphthoflavone [PMID 16489025, 18259752]; alpha-pinene [PMID 32699268]; arecoline [PMID 17682004]; arsenite(3-) [PMID 31646340]; atrazine [PMID 22378314]; benzo[a]pyrene [PMID 11782367, 16489025, 17942131, 18247414, 20064835, 20713471 and 6 more]; benzo[a]pyrene diol epoxide I [PMID 11782367, 20382639, 34454013]; benzophenanthridine [PMID 23117580]; beta-hexachlorocyclohexane [PMID 20206645]; bifenthrin; biphenyl-4-amine [PMID 24857880, 32905825]; bis(2-chloroethyl) sulfide [PMID 33491125]; bisphenol A [PMID 16029874, 22258036, 22576693, 25181051, 25933419, 27208089 and 3 more].
BRCA1 is affected by bortezomib [PMID 21917757]; bromoacetate [PMID 19753638]; cadmium atom [PMID 20049202, 23256528, 31646340]; cadmium dichloride [PMID 26525392]; caffeine [PMID 35688186]; calcitriol [PMID 21592394]; camptothecin [PMID 10344722]; cannabidiol [PMID 27918106, 30096889, 33244087, 36519830]; carboplatin [PMID 20878461]; casticin [PMID 29098808]; chelator [PMID 30911355]; cisplatin [PMID 20623183, 20878461, 21151649, 27594783, 30871063]; cobalt dichloride [PMID 19376846]; copper(II) sulfate [PMID 19549813]; coumarin [PMID 35688186]; coumestrol [PMID 19167446]; crocidolite asbestos [PMID 17331233]; curcumin [PMID 27996348]; cycloheximide [PMID 10344722]; cyclosporin A [PMID 17942131, 19770486, 21632981, 25562108]; cypermethrin [PMID 36063984]; daidzein [PMID 17266178]; deguelin [PMID 22227970]; dioxygen [PMID 17599377, 26516004, 28472268]; disodium selenite [PMID 10344722].
BRCA1 is affected by doxorubicin [PMID 10344722, 15607317, 22048643, 22832221, 29803840, 36634904]; endosulfan [PMID 29705383]; etoposide [PMID 15607317, 26259609]; fenthion [PMID 33221015]; fenvalerate; folic acid [PMID 24657277]; fulvestrant [PMID 12473173, 20206645, 31601247, 31646340]; furazolidone [PMID 27996348]; gemcitabine [PMID 20103597]; genistein [PMID 16434996, 17266178, 30664189]; geraniol [PMID 27683099]; hexamethylcyclotrisiloxane [PMID 27601420]; hydrogen peroxide [PMID 22539617]; hydroquinone [PMID 29421518]; indole-3-methanol [PMID 11110848, 16434996, 18259752]; leptomycin B [PMID 20803015]; lucanthone [PMID 21148553]; methotrexate [PMID 21678067, 24657277]; methoxsalen [PMID 23907605]; methyl methanesulfonate [PMID 23649840]; myristicin [PMID 24792648]; nickel dichloride [PMID 28472268]; nitrogen mustard [PMID 10344722]; octamethylcyclotetrasiloxane [PMID 27601420]; olaparib [PMID 29567272].
BRCA1 is affected by ouabain [PMID 31436044]; oxaliplatin [PMID 20878461]; oxybenzone [PMID 36581016]; ozone [PMID 23033980, 32699268]; paclitaxel [PMID 15607317]; paracetamol [PMID 22230336, 33387578]; phenobarbital [PMID 19159669, 23091169]; poly(ethylene imine) [PMID 28433809]; potassium bromate [PMID 22539617]; potassium chromate [PMID 22079256]; procyanidin B2 [PMID 25839702]; propanal [PMID 26079696]; quercetin [PMID 14715546, 21632981, 36982678]; ribonucleotide; rotenone [PMID 18191903]; sodium arsenite [PMID 12760830, 29301061, 30664189]; sulindac [PMID 16273229]; tamibarotene [PMID 15498508]; tamoxifen [PMID 30664189]; terbufos [PMID 33221015]; testosterone [PMID 21592394]; tetramethrin; thapsigargin [PMID 16434996]; toxaphene [PMID 12473173]; transplatin [PMID 20878461].
BRCA1 is affected by trichostatin A [PMID 23770000]; triclosan [PMID 30510588]; troglitazone [PMID 19140230]; tunicamycin [PMID 16434996]; urethane [PMID 28818685]; valproic acid [PMID 20585447, 24913804, 28001369, 29154799]; volatile organic compound [PMID 32699268]; vorinostat [PMID 21854619]; zearalenone [PMID 28552778, 28965971].
BRCA1 is in a complex with AHR; ATM [PMID 10783165]; CREBBP; CYP1A1; CYP1B1; DNMT1; DNMT3A; DNMT3B; E2F1; EP300; ESR1; HDAC1 [PMID 10220405]; MBD2; NCOA1; NFE2L2; RBBP8 [PMID 10196224, 11751867, 16391231, 16843262, 17525340]; RORA; UGT1A1; UGT1A9.